Pathway figure: TGFB in Cancer
Paper: TGFβ in Cancer. Joan Massagué. Cell. ;134(2):215-230. PMC3512574, F2
Automatic matches of the figure's words to Homo sapiens gene names (unchecked): TGFB3, ARMC9, TGFB1, TGFB2

Caption: TGFβ induces tumor-suppressive effects that cancer cells must circumvent in order to develop into malignancies. Cancer cells can take two alternative paths to this end: (1) decapitate the pathway with receptor-inactivating mutations or (2) selectively amputate the tumor-suppressive arm of the pathway. The latter path allows cancer cells to extract additional benefits by co-opting the TGFβ response for protumorigenic purposes. In both cases, cancer cells can use TGFβ to modulate the microenvironment to avert immune surveillance or to induce the production of protumorigenic cytokines.
